Putative uncharacterized protein DKFZp451B1115 (gene DKFZp451B1115, UniProt Q86T70, HMDBP07385)

Organism: Homo sapiens
Type: enzyme
General function: Involved in acyltransferase activity
Domains: Acyltransferase (PF01553)

Associated metabolites
Glycerol 3-phosphate

Gene Ontology
Function: acyltransferase activity; transferase activity, transferring acyl groups other than amino-acyl groups; transferase activity, transferring acyl groups; transferase activity; catalytic activity
Process: metabolic process